Reactions and enzymes of one metabolic pathway
-  (EC 2.3.2): Und-PP-[beta-D-GlcNAc-(1rarr4)]-MurNAc-L-Ala-gamma-D-iGln-(N6-L-Ala)-L-Lys-D-Ala-D-Ala + L-alanyl-[tRNAAla] = Und-PP-beta-D-GlcNAc-(1rarr4)-MurNAc-L-Ala-gamma-D-iGln-(N6-L-Ala-L-Ala)-L-Lys-D-Ala-D-Ala + tRNAAla + H+
   note: natural substrates, nucleotide
   ids: MetaCyc RXN-11307
- lipid II:glycine glycyltransferase (EC 2.3.2.16): Und-PP-[beta-D-GlcNAc-(1->4)]-MurNAc-L-Ala-gamma-D-iGln-L-Lys-D-Ala-D-Ala + L-alanyl-[tRNAAla] = Und-PP-[beta-D-GlcNAc-(1rarr4)]-MurNAc-L-Ala-gamma-D-iGln-(N6-L-Ala)-L-Lys-D-Ala-D-Ala + tRNAAla + H+
   note: This enzyme from Staphylococcus aureus catalyses the transfer of glycine from a charged tRNA to N-acetylmuramoyl-L-alanyl-D-isoglutaminyl-L-lysyl-D-alanyl-D-alanine-diphosphoundecaprenyl-N-acetylglucosamine (lipid II), attaching it to the N6 of the L-lysine at position 3 of the pentapeptide. This is the first step in the synthesis of the pentaglycine interpeptide bridge that is used in S. aureus for the crosslinking of different glycan strands to each other. Four additional glycine residues are subsequently attached by EC 2.3.2.17 (FemA) and EC 2.3.2.18 (FemB).; natural substrates, nucleotide
   ids: MetaCyc RXN-11310
Gene names in square brackets are Swiss-Prot proteins with that EC number.

Pathway: peptidoglycan cross-bridge biosynthesis III (Enterococcus faecalis) (MetaCyc pathway; reactions matched in BKMS-react)